Insulin signaling pathway in cardiovascular changes in GDM
Influence of gestational diabetes mellitus on the cardiovascular system and its underlying mechanisms. Ze Zhang, et al. Front Endocrinol (Lausanne). 2025;16(NA). PMC12122306, F1

Role of insulin signaling pathway in cardiovascular changes in GDM. Alterations in insulin receptors (IR), insulin receptor substrate proteins 1/2 (IRS1/2), and PI3K-Akt-mTOR pathway contribute to insulin resistance, which has been observed in women with GDM and their offspring. MicroRNAs (miRNAs) can regulate insulin signaling by targeting IRS1/2. Insulin resistance impairs angiogenesis and endothelial dilation, thereby increasing the risk of developing cardiovascular diseases in GDM

Possible Homo sapiens genes, matched automatically to the figure's text: IRS2, IRS1, MTOR
